Organism: Homo sapiens

Regulation collected from pathway and interaction resources:
AR (Androgen receptor) regulates transcription of [this gene product] [HTRIdb; PMID 20610535]
FOXP3 (Forkhead box protein P3) regulates transcription of [this gene product] [HTRIdb; PMID 20554955]

Intercellular roles and location: intracellular, transmembrane, transmembrane predicted

Target: C6orf89
Identifier: Q6UWU4
Protein name: Bombesin receptor-activated protein C6orf89